hsa-miR-30e-5p
Homo sapiens, miRTarBase

Content: experimentally tested microRNA to target interactions; genes are those of the organism named

Repressed targets with strong evidence (21):
- ATG5 (autophagy related 5): Luciferase reporter assay, qRT-PCR, Western blot (site AACGAAAAUUUCCUAUGUUUACA); Luciferase reporter assay, Immunoprecipitaion (IP), ELISA (site UUCCUAUGUUUACAGUCUG); PMID 27372603, 32688283
- SOCS3 (suppressor of cytokine signaling 3): PAR-CLIP, luciferasereporterassay (site UAAUAAUGUUUACA); PMID 32688283
- TANK (TRAF family member associated NFKB activator): HITS-CLIP, luciferasereporterassay (site UAUUCAUGUUUACAGUGCUA); PMID 32688283
- TRIM38 (tripartite motif containing 38): Luciferase reporter assay, Immunoprecipitaion (IP), ELISA (site AAUUAAUGUUUACUGAUAUU); PMID 32688283
- SNAI1 (snail family transcriptional repressor 1): Luciferase reporter assay, qRT-PCR, Western blot (site GCCUGGGAGGAAGAUGUUUACA); PMID 21633953
- TP53 (tumor protein p53): Luciferase reporter assay, qRT-PCR, Western blot; PMID 24029422
- SOCS1 (suppressor of cytokine signaling 1): HITS-CLIP, PAR-CLIP, luciferasereporterassay (site UCUUCAUGUUUACA); PMID 32688283
- P4HA1 (prolyl 4-hydroxylase subunit alpha 1): Luciferase reporter assay, qRT-PCR, Western blot (site UCUUAACUUUCAGGA---GUUUACAA, CAGGATCCTGTAATTGAC); PMID 26966067
- BMI1 (BMI1 proto-oncogene, polycomb ring finger): Immunohistochemistry, Luciferase reporter assay, Microarray, qRT-PCR, Western blot (site ccUAUGGACGUUAAUUGAAAA, ccUAUGGACGUUAUGACUUUA); PMID 24312366
- MBNL2 (muscleblind like splicing regulator 2): Luciferase reporter assay (site UGUUUAC, TUUUUUC); PMID 26840300
- CASP3 (caspase 3): Luciferase reporter assay; PMID 26895377
- MYBL2 (MYB proto-oncogene like 2): Immunoblot, Luciferase reporter assay, qRT-PCR, Western blot (site GACATTTGTACTCTTACCCGAGCA); PMID 21187425
- ATG12 (autophagy related 12): Luciferase reporter assay, Immunoprecipitaion (IP), ELISA (site UUUUAAUGUUUACAUUUAUCU); PMID 32688283
- MBNL3 (muscleblind like splicing regulator 3): Luciferase reporter assay (site UGUUUAUA, GUUUUGU); PMID 26840300
- UBE2I (ubiquitin conjugating enzyme E2 I): Luciferase reporter assay, qRT-PCR, Western blot (site GGTTTGGCAAGAACTTGTTTACA, TTTAGAGTAAATAAACTGTTTATA); Luciferase reporter assay, qRT-PCR, Western blot, Other; PMID 19223510, 20026422
- NOTCH1 (notch receptor 1): Luciferase reporter assay, qRT-PCR, Western blot (site AUAAAAUAGAGUGUAGUUUACAG, AUAAAAUAGAGUGUATUTUCCAG); PMID 24029422
- RPS6KB1 (ribosomal protein S6 kinase B1): Luciferase reporter assay, qRT-PCR, Immunoprecipitaion (IP) (site ACUUGUUUUCAAAUAUGUUUACU); PMID 34727092
- BECN1 (beclin 1): HITS-CLIP, luciferasereporterassay (site AGUACAUGUUUACA); PMID 32688283
- TUSC3 (tumor suppressor candidate 3): Luciferase reporter assay, Western blot (site GGACTAGTGAAGATGTGATTTGGACCATGGCA, CGACGCGTGCTACTGGGCTTACTCATGTGAA); PMID 28288641
- MBNL1 (muscleblind like splicing regulator 1): Luciferase reporter assay (site GUUUACA, CAAUCUAATAAC); PMID 26840300
- MTTP (microsomal triglyceride transfer protein): Luciferase reporter assay (site UUUAAAUAAAUCAGUGUUUACA, UUUAAAUAAAUCAGCGUUUCCA); PMID 25305447

Weak evidence from CLASH, PMID 23622248 (37):
- TNKS2 (tankyrase 2)
- STAU1 (staufen double-stranded RNA binding protein 1)
- TBC1D8B (TBC1 domain family member 8B)
- ZNF207 (zinc finger protein 207)
- ATP5PO (ATP synthase peripheral stalk subunit OSCP)
- MIER1 (MIER1 transcriptional regulator)
- BTBD9 (BTB domain containing 9)
- PSMB5 (proteasome 20S subunit beta 5)
- CANX (calnexin)
- RPS7 (ribosomal protein S7)
- GNAI2 (G protein subunit alpha i2)
- MSANTD2 (Myb/SANT DNA binding domain containing 2)
- LIMCH1 (LIM and calponin homology domains 1)
- TRAPPC9 (trafficking protein particle complex subunit 9)
- EHMT1 (euchromatic histone lysine methyltransferase 1)
- NOL12 (nucleolar protein 12)
- CZIB (CXXC motif containing zinc binding protein)
- POLDIP3 (DNA polymerase delta interacting protein 3)
- VPS13B (vacuolar protein sorting 13 homolog B)
- HSP90AA1 (heat shock protein 90 alpha family class A member 1)
- PRKAA1 (protein kinase AMP-activated catalytic subunit alpha 1)
- PCNT (pericentrin)
- ZBTB21 (zinc finger and BTB domain containing 21)
- EXO1 (exonuclease 1)
- WDR26 (WD repeat domain 26)
- PSMA6 (proteasome 20S subunit alpha 6)
- RPLP0 (ribosomal protein lateral stalk subunit P0)
- MTHFD2 (methylenetetrahydrofolate dehydrogenase (NADP+ dependent) 2, methenyltetrahydrofolate cyclohydrolase)
- EEF1A1 (eukaryotic translation elongation factor 1 alpha 1)
- RELA (RELA proto-oncogene, NF-kB subunit)
- LYRM7 (LYR motif containing 7)
- RPIA (ribose 5-phosphate isomerase A)
- POLRMT (RNA polymerase mitochondrial)
- CCT6A (chaperonin containing TCP1 subunit 6A)
- ZYG11A (zyg-11 family member A, cell cycle regulator)
- GPBP1L1 (GC-rich promoter binding protein 1 like 1)
- RPS8 (ribosomal protein S8)

Weak evidence from HITS-CLIP, PMID 19536157 (4):
MOGAT1, MRO, SHROOM3, SLFN5

Weak evidence from HITS-CLIP, PMID 22473208 (156):
PPARGC1B, IFNAR2, FBXO45, DYNLT3, NAP1L1, VAPA, PAWR, BTBD1, JOSD1, CLCC1, ANKRA2, ZMYND8, AFF4, PTAR1, PLEKHO2, EPG5, MIA3, MIER3, GCLC, TAF4B, SP4, LRRC8D, PHTF2, SLC4A7, TNFRSF10B,
USP37, IKZF2, IL1A, PICALM, RNF135, RUBCNL, WDFY2, MZT1, PCDH10, AVL9, ARID3A, TPRG1L, SRSF7, PTP4A1, ENTPD1, CDC37L1, SH3PXD2A, KLF10, B4GALT1, IREB2, RPA2, IQCB1, ENPP4, AZIN1, PRDM1,
KLHDC10, CFDP1, PLXNA1, GLCE, KPNA6, MTDH, SACS, RNF220, REV3L, ZNF200, ASB3, LMBR1L, NFAT5, SLC38A7, PCMTD2, MIB1, CEP350, FANCL, UBN1, DHX40, TBC1D10B, NDEL1, RAD23B, JADE3, OTUD4,
VPS41, GCSAM, EDC3, PIK3C2B, TAOK1, MARCHF6, ZCRB1, SBF1, UBXN4, JDP2, LCP1, GXYLT1, GAB1, BTBD7, LIN28B, PPP1R12A, LDLR, KDM3A, RNF122, SOX12, TRIM23, SAMTOR, SLC35C1, S100PBP, CHD1,
EPB41, ERLIN1, RASGRP3, TENT4B, PER2, STX12, STRIP1, PPP1R2, SOX4, MSANTD4, SETD3, TWF1, GOLGA8B, SEC24A, CPEB4, EED, ZSCAN29, HIC2, LIN7C, LHFPL2, CBX3, CREG1, ZBTB39, CDC7, DBF4,
VCF1, SH3GL1, FUCA1, MAST3, MLXIP, UBE3C, ZFAND5, IP6K3, RNF138, IER5, CSNK1G1, MTR, RRM2, PPTC7, ZNRF1, NRBP1, TRAPPC14, DCTN4, C8orf76, JAK1, PNMA1, LPCAT1, TXNDC5, PREPL, ATM,
IL21R, ZNF507, GALNT1, GOLGA1, PCGF5, FAM91A1

Weak evidence from HITS-CLIP, PMID 23313552 (8):
STX16 ADAM9 PRKAR1A ATP2A2 CCDC71L APLP2 CREM TMED2

Weak evidence from HITS-CLIP, PMID 23824327 (7):
- MED29 (mediator complex subunit 29)
- BAHD1 (bromo adjacent homology domain containing 1)
- SEMA6A (semaphorin 6A)
- PLSCR1 (phospholipid scramblase 1)
- SERPINC1 (serpin family C member 1)
- MARCHF4 (membrane associated ring-CH-type finger 4)
- STRN (striatin)

Weak evidence from HITS-CLIP, PMID 27418678 (2):
ACTC1, GPR75-ASB3

Weak evidence from HITS-CLIP, PMID 28735896 (1):
- DPY19L3 (dpy-19 like C-mannosyltransferase 3)

Weak evidence from Immunohistochemistry, Microarray, qRT-PCR, PMID 20926598 (1):
MUC17

Weak evidence from Next Generation Sequencing (NGS), qRT-PCR, PMID 27570566 (1):
- SOCS6 (suppressor of cytokine signaling 6)

Weak evidence from PAR-CLIP, PMID 20371350 (15):
ADO, B4GALT5, BLTP3A, CBX2, CELSR3, FANCF, LCLAT1, MTF2, MYLIP, NDUFA12, OPHN1, PEG10, QRFPR, SCML2, ST3GAL5

Weak evidence from PAR-CLIP, PMID 21572407 (34):
ZNF460, LRRC8B, NAPG, SRPRA, FYCO1, PGM3, SLC35G2, RAB10, PDCD10, FOXA1, KIF11, FAM8A1, LCOR, LIFR, ZNF543, FRS2, TBPL1, SIX4, SAE1, GTF2E2, PPP3CB, SOBP, KBTBD6, RAP1B, VPS33A,
ELOVL5, SIKE1, DCUN1D1, FOXN2, PBRM1, MFAP3, XPO1, FOXG1, CD2AP

Weak evidence from PAR-CLIP, PMID 22012620 (6):
DDAH1, HABP4, SKIDA1, CXCL11, SERPINE1, FAM81B

Weak evidence from PAR-CLIP, PMID 22100165 (9):
CHST15, GNA13, N4BP2, NCOA3, PGGT1B, ROCK2, SEC61A2, TGFA, TSPYL1

Weak evidence from PAR-CLIP, PMID 22291592 (3):
IFNE, MKRN3, SETD5

Weak evidence from PAR-CLIP, PMID 23446348 (5):
GIGYF1, ZNF264, PGPEP1, TOMM5, TFDP1

Weak evidence from PAR-CLIP, PMID 23592263 (24):
PHF13 NACC2 PPP1R15B ADPRHL1 MARCKSL1 AKIRIN1 LARP1 FYTTD1 PPP2R1B CCNF EML4 ZDHHC20 MAPK8 POLR3E LYPLAL1 VASH1 KREMEN1 H6PD ARPP19 SLC7A5 SFXN1 ALG9 ZXDB HHIPL1

Weak evidence from PAR-CLIP, PMID 24398324 (6):
- BAG4 (BAG cochaperone 4)
- CAND1 (cullin associated and neddylation dissociated 1)
- KIF5B (kinesin family member 5B)
- MTRNR2L10 (MT-RNR2 like 10 (pseudogene))
- PSMD7 (proteasome 26S subunit, non-ATPase 7)
- TNRC6A (trinucleotide repeat containing adaptor 6A)

Weak evidence from PAR-CLIP, PMID 26701625 (6):
- KCTD5 (potassium channel tetramerization domain containing 5)
- JADE2 (jade family PHD finger 2)
- CELF1 (CUGBP Elav-like family member 1)
- ZFP36L1 (ZFP36 like 1 zinc finger CCCH-type)
- WDR82 (WD repeat domain 82)
- UBE2D3 (ubiquitin conjugating enzyme E2 D3)

Weak evidence from PAR-CLIP, PMID 27292025 (3):
RIF1 ZMPSTE24 PLAGL2

Weak evidence from TRAP, PMID 24510096 (1):
ZEB2

Weak evidence from qRT-PCR, RNA pull down assay, PMID 35612714 (1):
- HELLPAR (HELLP associated long non-coding RNA)
